A mathematical model

Compartments: compartment (size 1)

Species
- Hif1a-Myc: symbol Hif1a_Myc; initial 0; fixed
- Hif2a-Myc: symbol Hif2a_Myc; initial 0; fixed
- E2F: initial 0; fixed
- cycD-p/p: symbol cycD_p_p; initial 0; fixed
- cycD: initial 0; fixed
- cycE: initial 0; fixed
- RbP: initial 0; fixed
- Rb-nP: symbol Rb_nP; initial 0; fixed
- Myc: initial 0; fixed
- E2F-RB: symbol E2F_RB; initial 0.25; fixed
- Rb: initial 0.4; fixed
- p/p: symbol p_p; initial 0.2; fixed
- Hif1a: initial 1.21666; fixed
- Hif2a: initial 0.300125; fixed
- cycE-p/p: symbol cycE_p_p; initial 0; fixed

Rules and equations
- Hif1a = M1 * exp(b1 * (1 - abs(P1 - O2) / T1))
- Hif2a = M2 * exp(b2 * (1 - abs(P2 - O2) / T2))
- DEG = exp(n_deg * (O2 - O2_TH) / O2_TH)
- d(Hif1a_Myc)/dt = (-kr3A) * Hif1a_Myc + kf3A * Hif1a * Myc - d_hif1_mm * Hif1a_Myc * DEG
- d(Hif2a_Myc)/dt = (-kr3B) * Hif2a_Myc + kf3B * Hif2a * Myc - d_hif2_mm * Hif2a_Myc * DEG
- d(E2F)/dt = m13 * Myc / (Myc + k13) * E2F / (E2F + k_13) + m_E2F * Myc / (Myc + k_E2F) + m13 * epsilon * Hif2a_Myc / (Hif2a_Myc + k13) * E2F / (E2F + k_13) + m_E2F * Hif2a_Myc / (Hif2a_Myc + k_E2F) + m_E2F_RbP * E2F_RB * (cycD + cycD_p_p) / (E2F_RB + k_E2F_RbP) - k8 * Rb * E2F - d_E2F * E2F * DEG
- d(cycD_p_p)/dt = kf6B * p_p * cycD - kr6B * cycD_p_p - d_cycD_pp * cycD_p_p * DEG
- d(cycD)/dt = g_cycD * (1 - Hif1a / (Hif1a + k_3A)) - kf6B * p_p * cycD + kr6B * cycD_p_p + m5_cycD * epsilon * Hif2a_Myc / (Hif2a_Myc + k5_cycD) + m5_cycD * Myc / (Myc + k5_cycD) - d_cycD * cycD * DEG
- d(cycE)/dt = kr12 * cycE_p_p - kf12 * cycE * p_p + m9 * E2F / (k9 + E2F) - d_cycE * cycE * DEG
- d(RbP)/dt = m_cycD_Rb * (cycD + cycD_p_p) * Rb / (Rb + k_cycD_RB) - m_cycE_RbP * cycE * RbP^3 / (RbP^3 + k_cycE_RbP) - m_RbP * RbP / (RbP + k_RbP) + m_E2F_RbP * E2F_RB * (cycD + cycD_p_p) / (E2F_RB + k_cycE_RbP) + m_RbnP * Rb_nP^3 / (Rb_nP^3 + k_RbnP) - d_RbP * RbP * DEG
- d(Rb_nP)/dt = m_cycE_RbP * cycE * RbP^3 / (RbP^3 + k_cycE_RbP) - m_RbnP * Rb_nP^3 / (Rb_nP^3 + k_RbnP)
- d(Myc)/dt = g_myc + kr3A * Hif1a_Myc - kf3A * Hif1a * Myc + kr3B * Hif2a_Myc - kf3B * Hif2a * Myc - d_myc * Myc * DEG
- d(E2F_RB)/dt = k8 * Rb * E2F - m_E2F_RbP * E2F_RB / (E2F_RB + k_E2F_RbP) * (cycD + cycD_p_p) - d_e2f_Rb * E2F_RB * DEG
- d(Rb)/dt = g_Rb - m_cycD_Rb * (cycD + cycD_p_p) * Rb / (Rb + k_cycD_RB) + m_RbP * RbP / (RbP + k_RbP) - k8 * Rb * E2F - d_Rb * Rb * DEG
- d(p_p)/dt = g_p_p * (1 - k4 * Myc) - kf6B * p_p * cycD + kr6B * cycD_p_p - kf12 * p_p * cycE + kr12 * cycE_p_p - d_p_p * p_p * DEG
- d(cycE_p_p)/dt = kf12 * p_p * cycE - kr12 * cycE_p_p - d_cycE_pp * cycE_p_p * DEG

Parameters
M1 = 0.000414; b1 = 9.395; T1 = 10; M2 = 0.20497; b2 = 0.44863; kr3A = 0.15; kf3A = 15; kr3B = 0.15; kf3B = 15; T2 = 20; m13 = 0.4; k13 = 0.15
k_13 (k'13) = 0.15; m_E2F = 0.003; k_E2F = 0.15; d_E2F = 0.25; kf12 = 18; kr6B = 0.18; kr12 = 0.18; g_cycD = 0.045; k_3A = 0.07; g_Rb = 0.06; g_p_p (g_p/p) = 0.06; d_p_p (d_p/p) = 0.06
d_cycD_pp = 1.5; d_cycE_pp = 1.5; d_RbP = 0.06; d_e2f_Rb = 0.25; m_E2F_RbP (m_E2F-RbP) = 18; k_E2F_RbP (k_E2F-RbP) = 0.92; k8 = 18; kf6B = 18; d_cycE = 1.5; k9 = 0.15; k5_cycD = 0.15; m5_cycD = 0.03
d_cycD = 1.5; d_Rb = 0.06; k_cycD_RB = 0.92; m_cycD_Rb = 18; k_RbP = 0.01; m_RbP = 5; k_cycE_RbP = 0.92; m_cycE_RbP = 18; k_RbnP = 0.01; m_RbnP = 5; g_myc = 1; d_myc = 0.7
k4 = 1; epsilon = 1; d_hif1_mm = 0.1; d_hif2_mm = 0.1; n_deg = 1; m9 = 0.35; O2 = 2; P1 = 0.5; P2 = 5; O2_TH = 10

This is Zhang2018 - Cell cycle commitment in hypoxia (BioModels MODEL1812060002).

Publication: PMID 29606139

Does not reproduce publication figure 3
Publication: Mathematical modelling of interacting mechanisms for hypoxia mediated cell cycle commitment for mesenchymal stromal cells. | Yang A, Ye H | BMC systems biology , 4/ 2018 , Volume 12 , Issue 1 , pages: 35 , PubMed ID: 29606139 | Department of Engineering Science, University of Oxford, Oxford, UK. | Existing experimental data have shown hypoxia to be an important factor affecting the proliferation of mesenchymal stromal cells (MSCs), but the contrasting observations made at various hypoxic levels raise the questions of whether hypoxia accelerates proliferation, and how. On the other hand, in order to meet the increasing demand of MSCs, an optimised bioreactor control strategy is needed to enhance in vitro production.A comprehensive, single-cell mathematical model has been constructed in this work, which combines cellular oxygen sensing with hypoxia-mediated cell cycle progression to predict cell cycle commitment as a proxy to proliferation rate. With oxygen levels defined for in vitro cell culture, the model predicts enhanced proliferation under intermediate (2-8%) and mild (8-15%) hypoxia and cell quiescence under severe (< 2%) hypoxia. Global sensitivity analysis and quasi-Monte Carlo simulation revealed that within a certain range (+/- 100%), model parameters affect (with varying significance) the minimum commitment time, but the existence of a range of optimal oxygen tension could be preserved with the hypothesized effects of Hif2α and reactive oxygen species (ROS). It appears that Hif2α counteracts Hif1α and ROS-mediated protein deactivation under intermediate hypoxia and normoxia (20%), respectively, to regulate the response of cell cycle commitment to oxygen tension.Overall, this modelling study offered an integrative framework to capture several interacting mechanisms and allowed in silico analysis of their individual and collective roles in shaping the hypoxia-mediated commitment to cell cycle. The model offers a starting point to the establishment of a suitable mechanism that can satisfactorily explain the different existing experimental observations from different studies, and warrants future extension and dedicated experimental validation to eventually support bioreactor optimisation.